Lipomannan
KEGG glycan G13101
Also called: LM; (Man)7 (acyl)2 (Ino-P)1

[Properties]
Composition: (Man)7 (acyl)2 (Ino-P)1

[Pathways]
Lipoarabinomannan (LAM) biosynthesis (map00571)
Metabolic pathways (map01100)
Tuberculosis (map05152)

[References]
Wattanasiri C et al. Synthesis of synthetic mannan backbone polysaccharides found on the surface of Mycobacterium tuberculosis as a vaccine adjuvant and their immunological properties. Carbohydr Polym 175:746-755 (2017) PMID:28917925
Mishra AK et al. Lipoarabinomannan and related glycoconjugates: structure, biogenesis and role in Mycobacterium tuberculosis physiology and host-pathogen interaction. FEMS Microbiol Rev 35:1126-57 (2011) PMID:21521247
